4-Phosphoerythronate (cpd02147) in ModelSEED biochemistry

formula C4H6O8P, charge -3, mass 214.0; SMILES O=C([O-])[C@H](O)[C@H](O)COP(=O)([O-])[O-]; InChIKey ZCZXOHUILRHRQJ-PWNYCUMCSA-K

Synonyms: (2R,3R)-2,3-dihydroxy-4-(phosphononatooxy)butanoate; 4-O-phosphonato-D-erythronate; 4-Phospho-D-erythronate; 4-phospho-D-erythronate; D-erythronate-4-phosphate; D-erythronate-4P; erythronate 4-phosphate; erythronate-4-phosphate

KEGG C03393; MetaCyc ERYTHRONATE-4P; ChEBI 58766; BiGG 4per

Formed in:
- H2O + NAD + D-Erythrose4-phosphate => NADH + 2 H+ + 4-Phosphoerythronate (rxn01331, EC 1.2.1.72)
- ATP + (2R,3R)-2,3,4-trihydroxybutanoate <=> ADP + H+ + 4-Phosphoerythronate (rxn45198, EC 2.7.1.220)
Consumed in:
- NAD + 4-Phosphoerythronate <=> NADH + H+ + 2-Oxo-3-hydroxy-4-phosphobutanoate (rxn02939, EC 1.1.1.290)
- NAD + 4-Phosphoerythronate <=> NADH + CO2 + Glycerone-phosphate (rxn44828, EC 1.1.1.409)
- NAD + 4-Phosphoerythronate <=> NADH + H+ + (2R)-2-hydroxy-3-oxo-4-(phosphonatooxy)butanoate (rxn47376)